Ortholog: aryl hydrocarbon receptor repressor
KEGG ortholog K09094
Symbol: AHRR, AHH

## Functional classification
  KEGG Orthology (KO) > Brite Hierarchies > Protein families: genetic information processing > Transcription factors
  Transcription factors > Eukaryotic type > Basic helix-loop-helix (bHLH) > Factors with PAS domain

## Genes in model organisms
  Homo sapiens (human): AHRR
  Mus musculus (house mouse): Ahrr
  Rattus norvegicus (rat): Ahrr
  Danio rerio (zebrafish): ahrrb, ahrra

## References
  Mimura J et al. Identification of a novel mechanism of regulation of Ah (dioxin) receptor function. Genes Dev 13:20-5 (1999) PMID:9887096
